A KEGG ortholog group

[Functional classification]
KEGG Orthology (KO) > Brite Hierarchies > Protein families: metabolism > Protein phosphatases and associated proteins
KEGG Orthology (KO) > Brite Hierarchies > Protein families: signaling and cellular processes > G protein-coupled receptors
Protein phosphatases and associated proteins > Protein serine/threonine phosphatases > Phosphoprotein phosphatases (PPPs) > Protein phosphatase-1 > PP1-interacting proteins (PIPs)
G protein-coupled receptors > Rhodopsin family > Vision > Opsin

Name of this ortholog: c-opsin
KEGG ortholog K04256
Symbol: OPN3

[Genes in model organisms]
Homo sapiens (human): OPN3
Mus musculus (house mouse): Opn3
Rattus norvegicus (rat): Opn3
Danio rerio (zebrafish): tmtops2b, tmtopsb, tmtops3a, tmtops3b, tmtopsa, valopb, opn3, tmtops2a, valopa

[Cross-references]
GO: 0008020

[References]
Blackshaw S and Snyder SH. Encephalopsin: a novel mammalian extraretinal opsin discretely localized in the brain. J Neurosci 19:3681-90 (1999) doi:10.1523/JNEUROSCI.19-10-03681.1999
